Pathway: L-proline biosynthesis
Organism: Clostridium tetani (strain Massachusetts / E88)

Class: Amino-acid biosynthesis

Sub-pathway: L-glutamate 5-semialdehyde from L-glutamate
Step 1 of 2: Glutamate 5-kinase, gene proB (CTC_01044), UniProt Q896G3, EC 2.7.2.11
  L-glutamate + ATP = L-glutamyl 5-phosphate + ADP [RHEA:14877]
  Location: Cytoplasm
  Evidence for the pathway: by sequence model
Step 2 of 2: Gamma-glutamyl phosphate reductase, gene proA (CTC_01042), UniProt Q896G4, EC 1.2.1.41
  L-glutamate 5-semialdehyde + phosphate + NADP(+) = L-glutamyl 5-phosphate + NADPH + H(+) [RHEA:19541]
  Location: Cytoplasm
  Evidence for the pathway: by sequence model
